Kinetic measurements of one enzymatic reaction
Bacillus subtilis: unspecific monooxygenase (EC 1.14.14.1), cypB (O08336). Source: Expression, purification, and characterization of Bacillus subtilis cytochromes P450 CYP102A2 and CYP102A3: flavocytochrome homologues of P450 BM3 from Bacillus megaterium (PMID 15122913).
  - forward direction; rate law Michaelis-Menten; recombinant; pH 7.4, 30 °C; concentration(NADH) 0.0002 M, Km(NADH) 0.00243 ± 0.000485 M, kcat 1.59 ± 0.1017 s^-1, concentration(Cytochrome c) 0 to 0.0002 M, concentration(unknown compound) 1e-08 to 1e-07 M
Bacillus subtilis: unspecific monooxygenase (EC 1.14.14.1), cypD (O08394). Source: Expression, purification, and characterization of Bacillus subtilis cytochromes P450 CYP102A2 and CYP102A3: flavocytochrome homologues of P450 BM3 from Bacillus megaterium (PMID 15122913).
  - forward direction; rate law Michaelis-Menten; recombinant; pH 7.4, 30 °C; kcat 30.83 ± 1.667 s^-1, concentration(unknown compound) 1e-08 to 1e-07 M, Km(NADH) 0.0179 ± 0.00205 M, concentration(NADH) 0.0002 M, concentration(Cytochrome c) 0 to 0.0002 M
Escherichia coli: nitric oxide dioxygenase (EC 1.14.12.17), hmp (P24232). Source: Flavohemoglobin detoxifies nitric oxide in aerobic, but not anaerobic, Escherichia coli. Evidence for a novel inducible anaerobic nitric oxide-scavenging activity (PMID 11751864).
  - forward direction; recombinant; pH 7, 37 °C; concentration(NADH) 0.0001 M, kcat 0.7 s^-1, concentration(FAD) 1e-06 M, concentration(Cytochrome c) 2e-05 M
Escherichia coli: With NAD(+) or NADP(+) as acceptor (EC 1.5.1), hpaC (Q57501). Source: Functional analysis of the small component of the 4-hydroxyphenylacetate 3-monooxygenase of Escherichia coli W: a prototype of a new Flavin:NAD(P)H reductase subfamily (PMID 10633095).
  - reverse direction; concentration(Cytochrome c) 4e-05 M, Vmax 3e-05 mol s^-1 g^-1, concentration(NADH) 0.00015 M
Gallus gallus: NADPH---hemoprotein reductase (EC 1.6.2.4). Source: NADPH-cytochrome c reductase in outer membrane of kidney mitochondria. Purification and properties (PMID 219782).
  - forward direction; tissue kidney; rate law Michaelis-Menten; pH 7.4, 22 °C; concentration(NADH) 0.00057 to 0.005 M, concentration(Cytochrome c) 6e-06 M, Km(NADH) 0.02 M
  - forward direction; tissue kidney; rate law Michaelis-Menten; pH 7.4, 22 °C; concentration(Cytochrome c) 6e-06 M, Km(NADH) 1.33e-05 M, concentration(NADH) 2.8e-07 to 4e-06 M
Homo sapiens: With NAD(+) or NADP(+) as acceptor (EC 1.1.1), AIFM1 (O95831). Source: Cowchock syndrome is associated with a mutation in apoptosis-inducing factor (PMID 23217327).
  - forward direction; pH 7.4, 25 °C; kcat/Km(NADH) 3333 M^-1 s^-1, Km(Cytochrome c) 2.6e-05 ± 1.3e-05 M, kcat 0.9 ± 0.25 s^-1, Km(NADH) 0.00027 ± 2e-05 M
  - forward direction
Homo sapiens: aquacobalamin reductase (EC 1.16.1.3).
  - forward direction; Km(Cytochrome c) 2.7e-06 ± 2e-07 M, concentration(NADH) 0.0002 M
Homo sapiens: aquacobalamin reductase (EC 1.16.1.3). Source: Mitochondrial NADH- or NADPH-linked aquacobalamin reductase activity is low in human skin fibroblasts with defects in synthesis of cobalamin coenzymes (PMID 9001360).
  - forward direction; tissue skin fibroblast cell line WG2161
  values for wildtype: Km(Cytochrome c) 2.7e-06 M
  values for mutant cblC: Km(Cytochrome c) 4.6e-06 M, Km(Cytochrome c) 4.2e-06 M
Homo sapiens: NADH dehydrogenase (EC 1.6.99.3). Source: Purification and Properties of Human Erythrocyte Membrane NADH- Cytochrome b5 Reductase (PMID 7294831).
  - forward direction; tissue erythrocyte; pH 7.2, 25 °C; Km(Cytochrome c) 1.17e-05 M, Vmax 0.03667 mol s^-1 g^-1, concentration(Cytochrome c) 0.0001 M, Km(NADH) 1e-06 M, concentration(NADH) 0.0001 M
Mus musculus: With NAD(+) or NADP(+) as acceptor (EC 1.1.1), Aifm1 (Q9Z0X1). Source: Redox-dependent changes in molecular properties of mitochondrial apoptosis-inducing factor (PMID 18167347).
  - forward direction; recombinant; pH 8, 25 °C; kcat/Km(NADH) 766.7 M^-1 s^-1, kcat 0.7667 ± 0.08333 s^-1, Km(NADH) 0.001 ± 0.0001 M, Km(Cytochrome c) 0.00015 ± 2e-05 M
  - forward direction; recombinant; pH 8, 25 °C; Km(Cytochrome c) 0.00018 ± 2e-05 M, Km(NADH) 0.0013 ± 0.0002 M, kcat 0.5 ± 0.05 s^-1, kcat/Km(NADH) 383.3 M^-1 s^-1
  - forward direction; recombinant; pH 8, 25 °C; Km(Cytochrome c) 0.00012 ± 1e-05 M, kcat 0.8333 ± 0.05 s^-1, kcat/Km(NADH) 1050 M^-1 s^-1, Km(NADH) 0.0008 ± 0.0001 M
  - forward direction; kcat 1.05 ± 0.01667 s^-1, kcat/Km(NADH) 3617 M^-1 s^-1, Km(NADH) 0.0003 ± 3e-05 M, Km(Cytochrome c) 6e-05 ± 1e-05 M
Rattus norvegicus: cytochrome-b5 reductase (EC 1.6.2.2), Cyb5r4 (Q68EJ0). Source: Heterologous expression of an endogenous rat cytochrome b(5)/cytochrome b(5) reductase fusion protein: identification of histidines 62 and 85 as the heme axial ligands (PMID 11913972).
  - forward direction; tissue liver; rate law Michaelis-Menten; recombinant; pH 7, 25 °C; Km(NADH) 1.33e-05 ± 4.4e-06 M, concentration(NADH) 0 to 0.0001 M, concentration(Cytochrome c) 0.00015 M, kcat 8.3 ± 1.9 s^-1, Vmax 1.667 mol s^-1 mol^-1

Reaction: NADH + H+ + Cytochrome c <-> NAD+ + Reduced cytochrome c (SABIO-RK)